CUL7 (cullin 7)
Signalling relations curated in SPIKE. Organism: Homo sapiens.

- Member of: Cullins (family)
- Interacts with: MEGF10 (Y2H) [PMID 17145710]; UBE3A (IP) [PMID 16713569]; PLXNB3 (Y2H) [PMID 12421765, 17145710]; MTTP [PMID 17474147]; ABL1 [PMID 17474147]